OptFlux repository model iAbaylyiV4: Entner-Doudoroff pathway II (non-phosphorylative)
Organism: Acinetobacter baylyi ADP1
1 reaction and 2 genes.
The model file names no subsystems; reactions are grouped by the subsystem or pathway that their identifiers have in BiGG, VMH, KEGG or MetaCyc, so a group may be only a fragment of its pathway.

1. aldehyde dehydrogenase (nad+) (GLYCERALDEHYDE-DEHYDRO-RXN)
   glyceraldehyde + nad + h2o <-> glycerate + nadh  (cytosol)
   Genes: exaC or tgnC

Genes: exaC, tgnC